Curated chemical-gene interactions, Comparative Toxicogenomics Database
Organism: organism not stated

The compound results in increased expression of:
- CTSD (PMID 10030690)

Compound: 16-hydroxyestrone (MeSH C026702)
